Pathway figure: Basal ganglia circuitry showing proposed antiparkinsonian activity of 5-HT2A receptor antagonists
Paper: Reverse microdialysis of a 5-HT2A receptor antagonist alters extracellular glutamate levels in the striatum of the MPTP mouse model of Parkinson's disease. Marcus C. Ferguson, et al. Neurochem Int. ;71:36-46. PMC4059615, F10
Candidate Homo sapiens genes, from OCR of the figure and alias matching: DRD2, AVPR2, GYPE, GPI, GNPDA1, EEF1A2

Caption: Basal ganglia circuitry showing proposed antiparkinsonian activity of 5-HT2A receptor antagonists. Excitatory projections are depicted as closed arrows and inhibitory projections are shown as open arrows. (A) The striatum is the primary input nucleus of the basal ganglia. It receives excitatory glutamatergic input from the cerebral cortex. The major output nuclei of the basal ganglia, the internal globus pallidus (GPi) and the substantia nigra pars reticulata (SNr), receive information from the striatum via two major pathways. The direct pathway consists of monosynaptic inhibitory projections from the striatum to the output nucleus. The net excitatory polysynaptic projections which include the external globus pallidus (GPe) and the subthalamic nucleus (STN), terminating in the output nuclei constitutes the indirect pathway. At the striatal level, dopamine acting on dopamine D1 receptors, facilitates transmission along the direct pathway and inhibits transmission along the indirect pathway through dopamine D2 receptors. It is thought that the delicate balance between inhibition of the output nuclei by the direct pathway and excitation by the indirect pathway is critical for normal control of motor activity, and that modulation of striatal activity by dopamine plays a crucial role in maintaining this balance. (B) In the parkinsonian state, loss of dopamine in the substantia nigra pars compacta (SNc) leads to an overall increase in excitatory drive in the GPi-SNr, increasing the inhibitory output from GPi-SNr and thus decreased activity in the thalamocortical motor centers. Activation of 5-HT2A receptors on the terminals of corticostriatal neurons increase glutamatergic transmission. (C) Blocking 5-HT2A receptors will dampen the increased glutamatergic drive arising from dopamine deficiency and restore normal function of the basal ganglia and improve parkinsonian motor deficits.
